MNXR181151: alcohol dehydrogenase [NAD(P)+]

Reaction: NADH + (R)-(+)-citronellal = (1R,2S,4S)-neoisodihydrocarveol + NAD(+)
Not balanced or not checked.
Compounds:
- NADH (MNXM10; chebi:57945), C21H27N7O14P2, charge -2, SMILES NC(=O)C1=CN([C@@H]2O[C@H](COP(=O)([O-])OP(=O)([O-])OC[C@H]3O[C@@H](N4C=NC5=C4N=CN=C5N)[C@H](O)[C@@H]3O)[C@@H](O)[C@H]2O)C=CC1
- (R)-(+)-citronellal (MNXM5387; chebi:299), C10H18O, charge 0, SMILES CC(C)=CCC[C@@H](C)CC=O
- (1R,2S,4S)-neoisodihydrocarveol (MNXM4904; chebi:153), C10H18O, charge 0, SMILES C=C(C)[C@H]1CC[C@@H](C)[C@@H](O)C1
- NAD(+) (MNXM8; chebi:57540), C21H26N7O14P2, charge -1, SMILES NC(=O)C1=CC=C[N+]([C@@H]2O[C@H](COP(=O)([O-])OP(=O)([O-])OC[C@H]3O[C@@H](N4C=NC5=C4N=CN=C5N)[C@H](O)[C@@H]3O)[C@@H](O)[C@H]2O)=C1
EC numbers: 1.1.1.71 (alcohol dehydrogenase [NAD(P)(+)])

The same reaction in each source database:
- ModelSEED rxn35815 (alcohol dehydrogenase [NAD(P)+]; ALCOHOL-DEHYDROGENASE-NADP+-RXN.c.metaexp.CPD-10033_CPD-12885_NAD_NADH; alcohol dehydrogenase [NAD(P)]; alcohol:NAD(P)+ oxidoreductase; aldehyde reductase (NADPH/NADH); retinal reductase): NAD + H+ + (1R,2S,4S)- Neoiso-dihydrocarveol = NADH + (R)-(+)-Citronellal
